Organism: Lactobacillus delbrueckii subsp. bulgaricus ATCC BAA-365
Source: RegPrecise 3
Regulator type: RNA regulatory element
Size: 1 genes in 1 operons
Method: comparative genomics reconstruction; positions are relative to the first gene's start codon

Regulated operons:
Operon atcL
  Element: ATCATGTCATAAGGG... at -155 (score 48.1)
  atcL (LBUL_0406): Calcium-transporting ATPase (EC 3.6.3.8)

Regulon: yybP-ykoY regulon
Regulator family: RF00080
Regulog: yybP-ykoY - Lactobacillaceae
